Organism: Bos taurus (Bovine)

Sub-pathway: betaine from betaine aldehyde
Step 1 of 1: Alpha-aminoadipic semialdehyde dehydrogenase, gene ALDH7A1, UniProt Q2KJC9, EC 1.2.1.31, 1.2.1.3, 1.2.1.8
  nonanal + NAD(+) + H2O => nonanoate + NADH + 2 H(+) [RHEA:69759]
  (S)-2-amino-6-oxohexanoate + NAD(+) + H2O => L-2-aminoadipate + NADH + 2 H(+) [RHEA:12308]
  betaine aldehyde + NAD(+) + H2O => glycine betaine + NADH + 2 H(+) [RHEA:15305]
  an aldehyde + NAD(+) + H2O => a carboxylate + NADH + 2 H(+) [RHEA:16185]
  hexanal + NAD(+) + H2O => hexanoate + NADH + 2 H(+) [RHEA:67276]
  octanal + NAD(+) + H2O => octanoate + NADH + 2 H(+) [RHEA:44100]
  (E)-non-2-enal + NAD(+) + H2O => (E)-non-2-enoate + NADH + 2 H(+) [RHEA:69767]
  (E)-4-hydroxynon-2-enal + NAD(+) + H2O => (E)-4-hydroxynon-2-enoate + NADH + 2 H(+) [RHEA:67248]
  malonaldehyde + NAD(+) + H2O => 3-oxopropanoate + NADH + 2 H(+) [RHEA:67252]
  Location: Mitochondrion. Cytoplasm, cytosol. Cell membrane. Golgi apparatus membrane. Nucleus
  Evidence for the pathway: by similarity

Pathway: betaine biosynthesis via choline pathway (amine and polyamine biosynthesis) in Bos taurus (Bovine).
